Reaction class: C2c-C3b:S4a-*:C8y+N2a-C8y+N3a; N2a-N3a:*-*:C2c-C3b
KEGG reaction class RC02036 (atom-type changes at the reaction centre, the different atoms and the matched atoms)

[Substrate-product pairs]
Benzonitrile / Thiobenzamide S,S-dioxide

[Reactions]
Thiobenzamide S,S-dioxide <=> Benzonitrile (R07838)
